Equation: 7-dehydrocholesterol + NADP(+) = 7-dehydrodesmosterol + NADPH + H(+)
Left side:
- 7-dehydrocholesterol [cholesta-5,7-dien-3β-ol]: CHEBI:17759; formula C27H44O, charge 0; SMILES CC(C)CCC[C@@H](C)[C@H]1CC[C@H]2C3=CC=C4C[C@@H](O)CC[C@]4(C)[C@H]3CC[C@]12C
- NADP(+) [NADP(3−)]: CHEBI:58349; formula C21H25N7O17P3, charge -3; SMILES NC(=O)c1ccc[n+]([C@@H]2O[C@H](COP(=O)([O-])OP(=O)([O-])OC[C@H]3O[C@@H](n4cnc5c(N)ncnc54)[C@H](OP(=O)([O-])[O-])[C@@H]3O)[C@@H](O)[C@H]2O)c1
Right side:
- 7-dehydrodesmosterol: CHEBI:27910; formula C27H42O, charge 0; SMILES CC(C)=CCC[C@@H](C)[C@H]1CC[C@H]2C3=CC=C4C[C@@H](O)CC[C@]4(C)[C@H]3CC[C@]12C
- NADPH [NADPH(4−)]: CHEBI:57783; formula C21H26N7O17P3, charge -4; SMILES NC(=O)C1=CN([C@@H]2O[C@H](COP(=O)([O-])OP(=O)([O-])OC[C@H]3O[C@@H](n4cnc5c(N)ncnc54)[C@H](OP(=O)([O-])[O-])[C@@H]3O)[C@@H](O)[C@H]2O)C=CC1
- H(+) [hydron]: CHEBI:15378; formula H, charge 1; SMILES [H+]
Reaction SMILES (left to right): [H][C@@]12CC[C@]([H])([C@H](C)CCCC(C)C)[C@@]1(C)CC[C@@]1([H])/C2=C\C=C2\C[C@@H](O)CC[C@@]21C.NC(=O)C1=CC=C[N+]([C@@H]2O[C@H](COP(=O)([O-])OP(=O)([O-])OC[C@H]3O[C@@H](N4C=NC5=C4N=CN=C5N)[C@H](OP(=O)([O-])[O-])[C@@H]3O)[C@@H](O)[C@H]2O)=C1>>[H][C@@]12CC[C@]([H])([C@H](C)CCC=C(C)C)[C@@]1(C)CC[C@@]1([H])/C2=C\C=C2\C[C@@H](O)CC[C@@]21C.NC(=O)C1=CN([C@@H]2O[C@H](COP(=O)([O-])OP(=O)([O-])OC[C@H]3O[C@@H](N4C=NC5=C4N=CN=C5N)[C@H](OP(=O)([O-])[O-])[C@@H]3O)[C@@H](O)[C@H]2O)C=CC1.[H+]
Status: approved, chemically balanced.

Literature: PMID:23583456

Enzyme classification: EC 1.3.1.72, Delta(24)-sterol reductase
Cross-references: KEGG R07507
Rhea entry RHEA:36395.
